IL1R1: pathway-derived functional interactions
Reactome functional interaction network. Organism: Homo sapiens.

IL1R1 acts on [activation, same complex, shared input] IRAK1, TRAF6.
IL1R1 acts on [activation] CHUK, MAP3K1, MAP3K7, MAP4K4, NFKB1, RELA.
IL1R1 inhibits (-) [inhibition, same complex, shared input] IL1A, IL1B, IRAK4, MYD88.
IL1R1 is acted on by [expression control] STAT6, TCF7L2.
IL1R1 is functionally linked, without direction, to [same complex, shared input] IL1RAP, PIK3CA, PIK3R1, TOLLIP.
IL1R1 is functionally linked, without direction, to [same complex] TICAM2.
IL1R1 is functionally linked, without direction, to [shared input] IRAK2.
IL1R1 is inhibited by (-) [inhibition, same complex, shared input] IL1RN.
IL1R1 is inhibited by (-) [inhibition] IRAK3.